Organism: Homo sapiens
Category: Protein

## Proteins
1-phosphatidylinositol 4,5-bisphosphate phosphodiesterase beta-2 (PLCB2, Q00722)

## Genes in the diagram
AKT1

Pathway: ARID4B (PW124169)